Pathway: tetrahydrofolate interconversion
Organism: Nitrobacter hamburgensis (strain DSM 10229 / NCIMB 13809 / X14)

Class: One-carbon metabolism

Member: Bifunctional protein FolD, gene folD (Nham_0609), UniProt Q1QQJ9, EC 1.5.1.5, 3.5.4.9
  (6R)-5,10-methylene-5,6,7,8-tetrahydrofolate + NADP(+) = (6R)-5,10-methenyltetrahydrofolate + NADPH [RHEA:22812]
  (6R)-5,10-methenyltetrahydrofolate + H2O = (6R)-10-formyltetrahydrofolate + H(+) [RHEA:23700]
  Function: Catalyzes the oxidation of 5,10-methylenetetrahydrofolate to 5,10-methenyltetrahydrofolate and then the hydrolysis of 5,10-methenyltetrahydrofolate to 10-formyltetrahydrofolate.
  Evidence for the pathway: by sequence model
Member: Serine hydroxymethyltransferase, gene glyA (Nham_1814), UniProt Q1QMB9, EC 2.1.2.1
  (6R)-5,10-methylene-5,6,7,8-tetrahydrofolate + glycine + H2O = (6S)-5,6,7,8-tetrahydrofolate + L-serine [RHEA:15481]
  Cofactors: pyridoxal 5'-phosphate
  Location: Cytoplasm
  Function: Catalyzes the reversible interconversion of serine and glycine with tetrahydrofolate (THF) serving as the one-carbon carrier. This reaction serves as the major source of one-carbon groups required for the biosynthesis of purines, thymidylate, methionine, and other important biomolecules. Also exhibits THF-independent aldolase activity toward beta-hydroxyamino acids, producing glycine and aldehydes, via a retro-aldol mechanism.
  Evidence for the pathway: by sequence model
